hsa-miR-6825-5p
Homo sapiens, miRTarBase

Content: experimentally tested microRNA to target interactions; genes are those of the organism named

Weak evidence from HITS-CLIP, PMID 19536157 (6):
- CD200R1 (CD200 receptor 1)
- HLX (H2.0 like homeobox)
- MYORG (myogenesis regulating glycosidase)
- OGG1 (8-oxoguanine DNA glycosylase)
- SOWAHA (sosondowah ankyrin repeat domain family member A)
- STK35 (serine/threonine kinase 35)

Weak evidence from HITS-CLIP, PMID 23313552 (6):
GXYLT2 HBS1L ITGA3 MOB3A RCC2 SLC10A6

Weak evidence from HITS-CLIP, PMID 23706177 (3):
THBS1, JAM2, EVC

Weak evidence from HITS-CLIP, PMID 23824327 (12):
- SYNJ2BP (synaptojanin 2 binding protein)
- CD40LG (CD40 ligand)
- NLRC3 (NLR family CARD domain containing 3)
- ZNF43 (zinc finger protein 43)
- MOB1B (MOB kinase activator 1B)
- KIF18B (kinesin family member 18B)
- NFASC (neurofascin)
- FNBP1 (formin binding protein 1)
- SAMD9L (sterile alpha motif domain containing 9 like)
- HEXA (hexosaminidase subunit alpha)
- NR2F6 (nuclear receptor subfamily 2 group F member 6)
- CBX8 (chromobox 8)

Weak evidence from HITS-CLIP, PMID 24906430 (1):
- CHST11 (carbohydrate sulfotransferase 11)

Weak evidence from HITS-CLIP, PMID 27418678 (1):
P3H2

Weak evidence from HITS-CLIP, PMID 28735896 (3):
- ETV3 (ETS variant transcription factor 3)
- REG3A (regenerating family member 3 alpha)
- LHFPL4 (LHFPL tetraspan subfamily member 4)

Weak evidence from PAR-CLIP, PMID 20371350 (26):
- ANKRD52 (ankyrin repeat domain 52)
- AP5Z1 (adaptor related protein complex 5 subunit zeta 1)
- CACNA1C (calcium voltage-gated channel subunit alpha1 C)
- CBS (cystathionine beta-synthase)
- CELSR2 (cadherin EGF LAG seven-pass G-type receptor 2)
- CPNE2 (copine 2)
- CRMP1 (collapsin response mediator protein 1)
- GOSR1 (golgi SNAP receptor complex member 1)
- GPR173 (G protein-coupled receptor 173)
- HNRNPA3 (heterogeneous nuclear ribonucleoprotein A3)
- IL21R (interleukin 21 receptor)
- IWS1 (interacts with SUPT6H, CTD assembly factor 1)
- KLK10 (kallikrein related peptidase 10)
- LINC02907 (long independently transcribed non-coding RNA 2907)
- LPCAT3 (lysophosphatidylcholine acyltransferase 3)
- NAT10 (N-acetyltransferase 10)
- NFIX (nuclear factor I X)
- PCSK9 (proprotein convertase subtilisin/kexin type 9)
- PRELP (proline and arginine rich end leucine rich repeat protein)
- RAP1GAP2 (RAP1 GTPase activating protein 2)
- RGS19 (regulator of G protein signaling 19)
- RPP25 (ribonuclease P/MRP subunit p25)
- SCAMP4 (secretory carrier membrane protein 4)
- THRA (thyroid hormone receptor alpha)
- TMEM109 (transmembrane protein 109)
- VPS37D (VPS37D subunit of ESCRT-I)

Weak evidence from PAR-CLIP, PMID 21572407 (2):
- PHF8 (PHD finger protein 8)
- TSPYL1 (TSPY like 1)

Weak evidence from PAR-CLIP, PMID 22012620 (4):
- ADRA2B (adrenoceptor alpha 2B)
- IER5 (immediate early response 5)
- PFN1 (profilin 1)
- PHC1 (polyhomeotic homolog 1)

Weak evidence from PAR-CLIP, PMID 22100165 (4):
GTPBP4 RGS6 SFRP1 XPO6

Weak evidence from PAR-CLIP, PMID 22291592 (4):
- ADAMTS14 (ADAM metallopeptidase with thrombospondin type 1 motif 14)
- CSNK1G2 (casein kinase 1 gamma 2)
- DYRK1B (dual specificity tyrosine phosphorylation regulated kinase 1B)
- RPS6KA2 (ribosomal protein S6 kinase A2)

Weak evidence from PAR-CLIP, PMID 23446348 (7):
- CDKN1B (cyclin dependent kinase inhibitor 1B)
- CPM (carboxypeptidase M)
- FAM168A (family with sequence similarity 168 member A)
- NAGK (N-acetylglucosamine kinase)
- RTL8A (retrotransposon Gag like 8A)
- SPRING1 (SREBF pathway regulator in golgi 1)
- YIPF4 (Yip1 domain family member 4)

Weak evidence from PAR-CLIP, PMID 23592263 (202):
ABCC5, ABCC6, ABL1, ADD2, AGO2, AIP, AMER1, ANK1, ANKRD13B, ANKRD45, ARHGAP31, ARL8A, ARRB1, ASB6, ASCL2, ATXN7L3, B3GALT5, B4GALT5, BCAM, BDNF-AS, BKGD, BRSK1, BTG2, C10orf55, C1D,
CALML3, CALR, CAMK2A, CANX, CARD10, CASKIN1, CASZ1, CCL22, CDCA4, CILK1, CLSTN1, COL5A1, COPS7B, CRY2, CST9, CTDNEP1, DAZAP2, DLGAP3, DNLZ, EFHD2, EFNA1, EFNA3, EMID1, EPB41L1, EPN1,
EVI5L, FASTK, FGFR4, FOSL1, FTSJ3, GATAD2A, GLG1, GLI4, GP5, GPATCH3, GPHA2, GPRIN1, GRINA, HACD2, HCFC1, HDAC5, HIC2, HIRIP3, HLA-A, ICOSLG, IDS, IGFBP4, INO80E, IRX2-DT, KANSL1,
KBTBD3, KCND1, KCNK3, KCTD2, KLF16, LBX1, LDB1, LENG8, LINGO3, LRP10, MARCKSL1, MARK2, MAT1A, MAVS, MBD4, METTL6, MEX3A, MFRP, MGAT5B, MNT, MRPL18, MSI1, MYO1C, NAA50, NACC2,
NAV2, NDUFA5, NEUROD2, NFAT5, NKX6-2, NLGN2, NLRP2, NOS1AP, NRBP1, NRGN, NXN, OR2C3, PACSIN1, PARS2, PDE4A, PER3, PGPEP1, PHYHIP, PISD, PKNOX2, PLEKHA3, POC1A, POLD3, POTEG, POTEM,
PPP2R2B, PRP4K, PRR12, PRRC2A, PRRC2B, PRRT2, PSMD3, QSOX2, RAB11B, RAC1, RALGAPA2, RASGRP3, REG4, RICTOR, RIN3, RNASEH2B, RNF126, RNF157, RPRD2, RPS6KA4, SACK1H, SALL2, SAP18, SHISA6, SIPA1,
SIX3, SLC11A2, SLC19A3, SLC35H1, SLC36A1, SLC47A1, SLC4A2, SLITRK5, SNX19, SORCS2, SPATA6, SREBF2, SSTR1, STK11, STMN3, STOML3, STRN4, SUMO1, SUV39H1, SYNGR1, SYT7, TGIF1, THSD4, THY1, TIGD5,
TMEM81, TP53, TRAF6, TSPYL4, TULP1, UBTF, UNC13A, URM1, USB1, USP22, VPS35, VPS37C, VSIR, VWA1, WAC, WEE1, WFIKKN2, YAE1, YIPF2, YWHAE, YWHAZ, ZBTB7A, ZBTB7B, ZNF561, ZNF562,
ZNF740, ZNF8

Weak evidence from PAR-CLIP, PMID 24398324 (7):
HOXC6, MKNK2, PRX, RAB11FIP4, SRCAP, TERB2, USH1G

Weak evidence from PAR-CLIP, PMID 26701625 (80):
ADCY9, ADGRL1, AMOTL1, AP1B1, AP2M1, BCL2L1, BRD2, CAMTA2, CAPS, CASTOR2, CBX5, CBX6, CDKN1A, CELF1, COL1A1, DCAKD, DDA1, DPM2, E2F1, ECE1, EFNB1, EIF4G1, EIF5A, EIF5AL1, FAM53C,
FKBP8, FOXO6, FZD7, GET3, GPS1, GTPBP1, HLA-C, HOXB6, HOXC8, ING4, KCNH2, KDM6B, KLC2, KMT2D, LTBP4, MAP2K7, MAPK8IP3, MICOS10-NBL1, MLEC, MRPL44, NACC1, NBL1, NCS1, NECTIN1, NGFR,
NPLOC4, NR1H2, NTSR1, PLEKHM1, PLXNA1, PNPLA2, PPP1R9B, PSAP, PTPA, RAB5C, RHBDD1, SECISBP2L, SENP2, SH3BP1, SIN3A, SLC16A3, SLC2A4RG, SLC7A5, SMTN, SSU72, SUSD6, TGFBR3L, TOR4A, TRAF7, TRAPPC10,
TRIR, TRMU, WDR45B, ZCCHC3, ZNF516

Weak evidence from PAR-CLIP, PMID 27292025 (14):
ABHD12, CLSTN2, COX8A, GIPC1, GPRC5B, MDK, MSC, MYBL2, NIPAL3, OTUD4, SLC6A4, TOR2A, TRIP13, UNK
